convergent extension enabled by ap2a1, fcho1 and fcho2 (D.rerio)
Organism: Danio rerio
Type: Gene Ontology causal activity model
Gene products: ap2a1, fcho1, fcho2

Activities:
1. activity of ap2a1 [mutant phenotype: PMID 34480404]
   is causally upstream of or within convergent extension involved in axis elongation [mutant phenotype: PMID 34480404]
2. activity of fcho1 [genetic interaction: PMID 34480404]
   is causally upstream of or within convergent extension involved in axis elongation [genetic interaction: PMID 34480404]
3. activity of fcho2 [genetic interaction: PMID 34480404]
   is causally upstream of or within convergent extension involved in axis elongation [genetic interaction: PMID 34480404]